Pathway figure: Corticotropin Releasing Factor-Induced CREB Activation in Striatal Neurons Occurs via a Novel GBG Signaling Pathway
Paper: Corticotropin Releasing Factor-Induced CREB Activation in Striatal Neurons Occurs via a Novel Gβγ Signaling Pathway. Christopher M. Stern, et al. PLoS One. 2011;6(3):e18114. PMC3063246, Figure 7

Caption: CRF binds to Gαs-coupled CRFR1, leading to a Gβγ-dependent activation of MEK and MAPK, resulting in downstream CREB phosphorylation.
